Automatic matches of the figure's words to Homo sapiens gene names (unchecked): PIK3R6, PIK3CG, PIK3R3, PIK3R5, HMOX2, PIK3CA, PIK3CD, PIK3CB, PIK3R4

Caption: Reactive oxygen species modify cellular signaling. Hydrogen peroxide derived from either NOXs or the mitochondria can activate the PI3K pathway, the hypoxia-inducible factor (HIF) pathway, and metabolic adaptations. These modifications are essential to allowing the survival, growth, and proliferation fundamental to tumorigenesis.
Paper: Mitochondrial reactive oxygen species and cancer. Lucas B Sullivan, et al. Cancer Metab. 2014;2:17. PMC4323058, F3
Pathway figure: Reactive oxygen species modify cellular signaling
